Data on one enzyme class from the literature (BRENDA) (part 1 of 9)
Reaction: A thioglucoside + H2O = a sugar + a thiol

Enzyme: EC 3.2.1.147: thioglucosidase.
Class: Hydrolases > Glycosylases > Glycosidases, i.e. enzymes that hydrolyse O- and S-glycosyl compounds
Synonyms: ArMy2, beta-thioglucosidase, beta-thioglucosidase glucohydrolase, beta-thioglucoside glucohydrolase, beta-thioglucoside glucohydrolase,, EC 3.2.3.1, glucosidase, thio-, glucosinolase, More, MYR, MYR II, MYR1 myrosinase, MYRc, myrosin, myrosinase, myrosinase 1, myrosinase 2, myrosinase A, myrosinase B, sinigrase, sinigrinase, TGG, TGG1, TGG2, Thioglucosidase, thioglucoside glucohydrolase, thioglucoside glucohydrolase 1, thioglycosidase
KEGG pathways: Tryptophan metabolism
MetaCyc pathways: aromatic  glucosinolate activation; glucosinolate activation; indole glucosinolate activation (herbivore attack); indole glucosinolate activation (intact plant cell)
Protein:
- Brassica napus, Lepidium sativum, Sinapis alba, Brassica juncea, Brassica nigra, Aspergillus sydowii, Crambe hispanica subsp. abyssinica, Brassica oleracea, Brassica rapa subsp. chinensis, Raphanus sativus, Sinapis sp., Eutrema japonicum, Enterobacter cloacae, Enterobacter cloacae 506, Aspergillus niger, Carica papaya, Arabis alpina, Armoracia rusticana, Brevicoryne brassicae, Erysimum cheiri, Iberis umbellata, Lipaphis erysimi, Paracolobactrum aerogenoides, Tropaeolum majus, Arabidopsis thaliana, Brassica rapa subsp. oleifera, Brassica carinata, Brassica carinata BRK-147-A, Homo sapiens, Bacteroides thetaiotaomicron, Athalia rosae, Brassica rapa, Lepidium virginicum, Raphanus raphanistrum, Lepidium meyenii, Arabis hirsuta, Arabis soyeri, Sinapis arvensis, Moringa oleifera, no activity in Oidiodendron cerealis strain E7, Capparis spinosa var. ovata, Enterococcus casseliflavus, Enterococcus casseliflavus CP1, Escherichia coli, Escherichia coli VL8, Lepidium latifolium, Ligilactobacillus agilis, Ligilactobacillus agilis R16, Brassica juncea var. juncea, Psylliodes chrysocephala, Tropaeolum tuberosum, Brassica oleracea var. alboglabra, Brassica rapa subsp. pekinensis, Thellungiella [Bones 1989, Durham 1989, Iori 1988, MacLeod 1987, Uda 1986a, Uda 1986b, Buchwaldt 1986, Petroski 1986, Petroski 1985, Iversen 1983, Petroski 1982, Palmieri 1982, Gil 1980a, Gil 1980b, Iversen 1980, Ohtsuru 1979a, Tsuruo 1968a, Tani 1974a, Tani 1974b, Srivastava 1974, Loennerdal 1973, Ohtsuru 1973b, Ohtsuru 1973c, Tang 1973, Henderson 1972]
- further papers [Bjoerkman 1972, Ohtsuru 1969b, Ohtsuru 1969c, Tsuruo 1968b, Scofield 1990, Hoeglund 1992, Bones 1996, Shikita 1999, Lenman 1993, Thangstad 1993, Falk 1995, Chen 1999, Iori 1996, Burmeister 1997, Botti 1995, Cottaz 1996, Pontoppidan 2001, van Eylen 2006, Jones 2001, Husebye 2005, Finiguerra 2001, Bernardi 2003, Li 2004, Eriksson 2001, Andreasson 2001]
- further papers [Husebye 2002, Hara 2001, Haertel 2002, Mueller 2006, Burow 2006, Matusheski 2006, Van Eylen 2007, Bellostas 2007, Bellostas 2006, Cetinbas 2006, Dennis 2006, Zhu 2010, Kissen 2009, Textor 2009, Rahmanpour 2010, Yabar 2011, Yang 2011, Ahuja 2011, Baasanjav-Gerber 2011, Winde 2011, Cordeiro 2014, Wade 2015a, Szuecs 2018, Bhat 2019, Okunade 2015]
- further papers [Beran 2018, Campos 2019, Bhat 2015, Wade 2015b, Martinez-Ballesta 2015, Nakano 2017]
- 3 isoenzymes: SA, SB and SC; Sinapis alba [Bjoerkman 1973]
- 4 isoenzymes: RA, RB, RC and RD; Brassica napus [Bjoerkman 1973]
- AKU 3302; Aspergillus niger, Aspergillus niger AKU 3302 [Ohtsuru 1973a]
- IFO 4284; Aspergillus sydowii [Ohtsuru 1969a]
- L. cv. Bienvenu; Brassica napus [James 1991]
- L. cv. Italica; Brassica oleracea [Ludikhuyze 2000]
- L. var. capitata L.; L. var. alboglabra, i.e. Chineses kale; L. var. italica Plenca, i.e. broccoli; L. var. botrytis, i.e. cauliflower; Brassica oleracea [Yen 1993]
- NR463, UV mutation induces myrosinase overproduction. strain NR463U4 produces 2.35 U/ml at 36 h of cultivation; Aspergillus sp. [Butrindr 2004]
- OTG1; Sphingobacterium sp. [Meulenbeld 2001]
- broccoli, cv. Sultan, Marathon, Patron, Pirate, Maximo; kale, Acephala Group, cv. Red Winter, Red Russian, Dwarf Blue Curled Vates; Brassica oleracea [Dosz 2014]
- broccoli, var. italica, cv. Avenger; Brassica oleracea [Mahn 2014]
- cultivar Nakajimana; Brassica rapa [Kato 2011]
- cultivars Chungwoon plus and Taebae; Raphanus sativus [Lim 2015]
- cultivars Hinova, Megaton, Alfredo, Candela, and Bronco; Brassica oleracea var. capitata [Penas 2011]
- cv. Bronowski; cv. Zephyr; Brassica napus [Srivastava 1974]
- cv. Echo; Brassica rapa [Henderson 1972]
- cv. Turret; cv. Bronowski; Brassica napus [Henderson 1972]
- cv. Xinxia 50; Brassica oleracea [Wang 2015]
- cv. panter; Brassica napus [MacLeod 1986]
- ecotype Shandong, China; Eutrema halophilum [Pang 2009]
- i.e. Chineses cabbage; Brassica rapa subsp. pekinensis [Yen 1993]
- i.e. cabbage aphid; Brevicoryne brassicae [Scofield 1990]
- i.e. chineses mustard; Brassica rapa subsp. chinensis [Yen 1993]
- i.e. cress; Lepidium sativum [Iversen 1980]
- i.e. horseradish; Armoracia rusticana [Petroski 1982]
- i.e. kohlrabi; Brassica caulorapa [Yen 1993]
- i.e. leaf mustard; Brassica juncea [Yen 1993]
- i.e. oilseed rape; Brassica napus [Bones 1996]
- i.e. radish; Raphanus sativus [Iversen 1980, Jwanny 1995, Yen 1993]
- i.e. rape; Brassica napus [Iversen 1980]
- i.e. white mustard; Sinapis alba [Iversen 1980]
- i.e. yellow mustard; Brassica juncea [Ohtsuru 1979b]
- isoforms TGG1 and TGG2; Arabidopsis thaliana [Barth 2006]
- isolated from Armoracia rusticana roots, from cultivated populations in the region of Ujleta or Debrecen; Fusarium oxysporum, Fusarium oxysporum E1, Fusarium oxysporum E3, Macrophomina phaseolina, Macrophomina phaseolina E2, Paraphoma radicina, Paraphoma radicina E5, Paraphoma radicina E6, Setophoma terrestris, Setophoma terrestris E4 [Szuecs 2018]
- isozymes TGG1 and TGG2; Eutrema halophilum [Bhat 2019]
- leaves are collected in California (Moringa Farms, Sherman Oaks, CA, USA); Moringa oleifera [Wade 2015b]
- myrosinase F-IA, D-IB, F-IIA and F-IIB; Sinapis sp. [Ohtsuru 1972]
- myrosinase M65, M70 and M75; Brassica napus [Lenman 1990]
- six myrosinase genes, TGG1-TGG6; Arabidopsis thaliana [Andersson 2009]
- slight activity; Aspergillus sydowii [Ohtsuru 1973b]
- spraying exogenous plant hormone methyl jasmonate upon radish sprout decreases the activity of myrosinase and the amount of 4-methylthio-3-butenylisothiocyanate but increases the total phenolic content which results in increased 2,2-diphenyl-1-picrylhydrazyl free radical scavenging capacity; Raphanus sativus [Kim 2006]
- ssp. rapifera; Brassica rapa [Petroski 1986]
- ssp. rapifera, i.e. turnip; Brassica rapa [Petroski 1982]
- subsp. maire; Sinapis alba [Okunade 2015]
- subsp. rapa; Brassica rapa [El-Sayed 1994]
- var. bullata subvar. gemmifera, i.e. Brussel sprouts; Brassica oleracea [Bones 1996]
- var. chinensis; Brassica rapa [Bones 1996]
- var. coronaria, i.e. candytuft; i.e. wild candytuft; Iberis amara [Iversen 1980]
- var. gemmifera i.e. Brussel sprouts; var. capitata L. f. alba DC i.e. white cabbage; Brassica oleracea [Petroski 1982]
- var. italica; Brassica oleracea [Oliviero 2014, Wade 2015a]
- white mustard; Sinapis alba [Braschi 2011]
- A0A059UAD7; Phyllotreta striolata [Beran 2014]
- A0A343IQS8; Brassica oleracea var. italica [Bhat 2019, Roman 2018, Wade 2015b, Fahey 2015]
- BGLU26 (O64883), TGG1 (P37702); Arabidopsis thaliana, Arabidopsis thaliana Col-0 [Zhao 2015]
- I1TIJ2 (young root-specific gene ArMY2); Armoracia rusticana [Loebers 2014]
- LOC108813040 (V9PVN6); Raphanus sativus [Bhat 2019, Wade 2015b]
- MY1 (Q5PXK2); Armoracia rusticana [Li 2007, Bhat 2019]
- myr1 (Q9ZP01); Brassica juncea [Bhat 2019]
- Myr1.Bn1 (Q9STD7) (recombinant gene Myr1.Bn1; cv. Westar, gene Myr1); Brassica napus [Borgen 2010]
- Myr2.Bn1 (Q42629), Myr1.Bn1 (Q9STD7); Brassica napus [Bhat 2019]
- P29736; Sinapis alba [Bourderioux 2005, Besle 2010]
- P29736 (isozyme MA1); Sinapis alba [Bhat 2019]
- Q1W0X8 (cv. Evesham special); Brassica oleracea var. gemmifera [Wang 2018]
- Q95X01; Brevicoryne brassicae [Jones 2002]
- Q95X01 (isozyme 1); Brevicoryne brassicae [Bhat 2019]
- TGG1 (C9WCQ0) (cultivar Solo II); Carica papaya [Nong 2010]
- TGG1 (C9WCQ0), TGG2 (C9WCQ1); Carica papaya [Bhat 2019]
- TGG1 (P37702), TGG2 (Q9C5C2); Arabidopsis thaliana, Arabidopsis thaliana Columbia-0, Arabidopsis thaliana Col-0 [Liebminger 2012, Ahuja 2016]
- TGG1 (P37702), TGG2 (Q9C5C2) (TGG1 (P37702): gene tgg1; TGG2 (Q9C5C2): gene tgg2); Arabidopsis thaliana [Zhou 2012]
- TGG1 (P37702), TGG2 (Q9C5C2) (TGG1 (P37702): isozyme TGG1; ecotype Columbia, Col-0, isozyme TGG1, gene tgg1; TGG2 (Q9C5C2): isozyme TGG2; ecotype Columbia, Col-0, isozyme TGG2, gene tgg2); Arabidopsis thaliana [Islam 2009]
- TGG1 (P37702), TGG5 (Q3ECS3), TGG4 (Q8GRX1), TGG2 (Q9C5C2); Arabidopsis thaliana [Bhat 2019]
- TGG2 (C9WCQ1) (cv. Solo II, gene pTGG2); Carica papaya [Wang 2009]
- WjMYR (Q4AE75) (i.e. Wasabia japonica); Eutrema japonicum [Bhat 2019]

References:
[Bones 1989] Bones, A.; Slupphaug, G. Purification, characterization and partial amino acid sequencing of beta-thioglucosidase from Brassica napus (1989), J. Plant Physiol., 134, 722-729.
[Durham 1989] Durham, P.L.; Poulton, J.E. Effect of castanospermine and related polyhydroxyalkaloids on purified myrosinase from Lepidium sativum seedlings (1989), Plant Physiol., 90, 48-52.
[Iori 1988] Iori, R.; Leoni, O.; Palmieri, S. Immobilization of myrosinase (thioglucoside glycohydrolase EC 3.2.3.1) (1988), Biotechnol. Lett., 10, 575-578.
[MacLeod 1987] MacLeod, A.J.; Rossiter, J.T. Degradation of 2-hydroxybut-3-enylglucosinolate (progoitrin) (1987), Phytochemistry, 26, 669-673.
[Uda 1986a] Uda, Y.; Kurata, T.; Arakawa, N. Effects of thiol compounds on the formation of nitriles from glucosinolates (1986), Agric. Biol. Chem., 50, 2741-2746.
[Uda 1986b] Uda, Y.; Kurata, T.; Arakawa, N. Effects of pH and ferrous ion on the degradation of glucosinolates by myrosinase (1986), Agric. Biol. Chem., 50, 2735-2740.
[Buchwaldt 1986] Buchwaldt, L.; Larsen, L.M.; Ploeger, A.; Sorensen, H. Fast polymer liquid chromatography isolation and characterization of plant myrosinase, beta-thioglucoside glucohydrolase, isoenzymes (1986), J. Chromatogr., 363, 71-80.
[Petroski 1986] Petroski, R.J. Stereoselectivity of the interaction of thioglucoside glucohydrolase and epithiospecifier protein from various sources (1986), Plant Sci., 44, 85-88.
[MacLeod 1986] MacLeod, A.J.; Rossiter, J.T. Isolation and examination of thioglucoside glucohydrolase from seeds of Brassica napus (1986), Phytochemistry, 25, 1047-1051.
[Petroski 1985] Petroski, R.J.; Kwolek, W.F. Interaction of a fungal thioglucoside glycohydrolase and cruciferous plant epithiospecifier protein to form 1-cyanoepithioalkanes: implication of an allosteric mechanism (1985), Phytochemistry, 24, 213-216.
[Iversen 1983] Iversen, T.H.; Myhre, S.; Evjen, K.; Baggerud, C. Morphology and myrosinase activity in root protoplast of Brassicaceae (1983), Z. Pflanzenphysiol., 112, 391-401.
[Petroski 1982] Petroski, R.J.; Tookey, H.L. Interactions of thioglucoside glucohydrolase and epithiospecifier protein of cruciferous plants to form 1-cyanoepithioalkanes (1982), Phytochemistry, 21, 1903-1905.
[Palmieri 1982] Palmieri, S.; Leoni, O.; Iori, R. A steady-state kinetics study of myrosinase with direct ultraviolet spectrophotometric assay (1982), Anal. Biochem., 123, 320-324.
[Gil 1980a] Gil, V.; MacLeod, A.J. The effects of pH on glucosinolate degradation by a thioglucoside glucohydrolase preparation (1980), Phytochemistry, 19, 2547-2551.
[Gil 1980b] Gil, V.; MacLeod, A.J. Effects of a Lepidium sativum enzyme preparation on the degradation of glucosinolates (1980), Phytochemistry, 19, 2071-2076.
[Iversen 1980] Iversen, T.H.; Baggerud, C. Myrosinase activity in differentiated and undifferentiated plants of brassicaceae (1980), Z. Pflanzenphysiol., 97, 399-407.
[Ohtsuru 1979a] Ohtsuru, M.; Kawatani, H. Studies on the myrosinase from Wasabia japonica: purification and some properties of Wasabi myrosinase (1979), Agric. Biol. Chem., 43, 2249-2255.
[Ohtsuru 1979b] Ohtsuru, M.; Hata, T. The interaction of L-ascorbic acid with the active center of myrosinase (1979), Biochim. Biophys. Acta, 567, 384-391.
[Tsuruo 1968a] Tsuruo, I.; Hata, T. Studies on the myrosinase in mustard seed. Part III. On the effect of neutral salts (1968), Agric. Biol. Chem., 32, 479-483.
[Tani 1974a] Tani, N.; Ohtsuru, M.; Hata, T. Purification and general characteristics of bacterial myrosinase produced by Enterobacter cloacae (1974), Agric. Biol. Chem., 38, 1623-1630.
[Tani 1974b] Tani, N.; Ohtsuru, M.; Hata, T. Isolation of myrosinase producing microorganism (1974), Agric. Biol. Chem., 38, 1617-1622.
[Srivastava 1974] Srivastava, V.K.; Hill, D.C. Glucosinolate hydrolytic products given by Sinapis alba, and Brassica napus thioglucosidases (1974), Phytochemistry, 13, 1043-1046.
[Ohtsuru 1973a] Ohtsuru, M.; Hata, T. General characterization of the intracellular myrosinase from Aspergillus niger (1973), Agric. Biol. Chem., 37, 2543-2548.
[Bjoerkman 1973] Bjoerkman, R.; Loennerdal, B. Studies on myrosinases. III. Enzymatic properties of myrosinases from Sinapis alba and Brassica napus seeds (1973), Biochim. Biophys. Acta, 327, 121-131.
[Loennerdal 1973] Loennerdal, B.; Janson, J.C. Studies on myrosinases. II. Purification and characterization of a myrosinase from rapeseed (Brassica napus L.) (1973), Biochim. Biophys. Acta, 315, 421-429.
[Ohtsuru 1973b] Ohtsuru, M.; Tsuruo, I.; Hata, T. The production and stability of intracellular myrosinase from Aspergillus niger (1973), Agric. Biol. Chem., 37, 967-971.
[Ohtsuru 1973c] Ohtsuru, M.; Hata, T. Studies on the functional groups of plant myrosinase (1973), Agric. Biol. Chem., 37, 269-275.
[Tang 1973] Tang, C.S. Localization of benzyl glucosinolate and thioglucosidase in Carica papaya fruit (1973), Phytochemistry, 12, 769-773.
[Ohtsuru 1972] Ohtsuru, M.; Hata, T. Molecular properties of multiple forms of plant myrosinase (1972), Agric. Biol. Chem., 36, 2495-2503.
[Henderson 1972] Henderson, H.M.; McEwen, T.J. Effect of ascorbic acid on thioglucosidases from different crucifers (1972), Phytochemistry, 11, 3127-3133.
[Bjoerkman 1972] Bjoerkman, R.; Janson, J.C. Studies on myrosinases. I. Purification and characterization of a myrosinase from white mustard seed (Sinapis alba, L.) (1972), Biochim. Biophys. Acta, 276, 508-518.
[Ohtsuru 1969a] Ohtsuru, M.; Tsuruo, I.; Hata, T. Studies on fungous myrosinase. Part I. Production, purification and some characteristics (1969), Agric. Biol. Chem., 33, 1309-1314.
[Ohtsuru 1969b] Ohtsuru, M.; Tsuruo, I.; Hata, T. Studies on fungous myrosinase. Part III. On the beta-glucosidase activity of fungous myrosinase and the relationship of fungous and plant myrosinases to beta-glucosidases (1969), Agric. Biol. Chem., 33, 1320-1325.
[Ohtsuru 1969c] Ohtsuru, M.; Tsuruo, I.; Hata, T. Studies on fungous myrosinase. Part II. Effects of various reagents on its enzymatic activities (1969), Agric. Biol. Chem., 33, 1315-1319.
[Tsuruo 1968b] Tsuruo, I.; Hata, T. Studies on myrosinase in mustard seed. Part IV. Sugar and glucosides as competitive inhibitors (1968), Agric. Biol. Chem., 32, 1420-1424.
[Scofield 1990] Scofield, A.M.; Rossiter, J.T.; Witham, P.; Kite, G.C.; Nash, R.J.; Fellows, E. Inhibition of thioglucosidase-catalysed glucosinolate hydrolysis by castanospermine and related alkaloids (1990), Phytochemistry, 29, 107-109.
[James 1991] James, D.C.; Rossiter, J.T. Development and characteristics of myrosinase in Brassica napus during early seedling growth (1991), Physiol. Plant., 82, 163-170.
[Hoeglund 1992] Hoeglund, A.S.; Lenman, M.; Rask, L. Myrosinase is localized to the interior of myrosin grains and is not associated to the surrounding tonoplast membrane (1992), Plant Sci., 85, 165-170.
[Bones 1996] Bones, A.M.; Rossiter, J.T. The myrosinase-glucosinolate system, its organisation and biochemistry (1996), Physiol. Plant., 97, 194-208.
[Shikita 1999] Shikita, M.; Fahey, J.W.; Golden, R.R.; Holtzclaw, W.D.; Talalay, P. An unusual case of uncompetitive activation' by ascorbic acid: purification and kinetic properties of a myrosinase from Raphanus sativus seedlings (1999), Biochem. J., 341, 725-732.
[Jwanny 1995] Jwanny, E.W.; El-Sayed, S.T.; Rashad, M.M.; Mahmoud, A.E.; Abdallah, N.M. Myrosinase from roots of Raphanus sativus (1995), Phytochemistry, 39, 1301-1303.
[Lenman 1993] Lenman, M.; Falk, A.; Xue, J.; Rask, L. Characterization of a Brassica napus myrosinase pseudogene: myrosinases are members of the BGA family of beta-glycosidases (1993), Plant Mol. Biol., 21, 463-474.
[Thangstad 1993] Thangstad, O.P.; Winge, P.; Husebye, H.; Bones, A. The myrosinase (thioglucoside glucohydrolase) gene family in brassicaceae (1993), Plant Mol. Biol., 23, 511-524.
[Falk 1995] Falk, A.; Ek, B.; Rask, L. Characterization of a new myrosinase in Brassica napus (1995), Plant Mol. Biol., 27, 863-874.
[Chen 1999] Chen, S.; Halkier, B.A. Functional expression and characterization of the myrosinase MYR1 from Brassica napus in Saccharomyces cerevisiae (1999), Protein Expr. Purif., 17, 414-420.
[Yen 1993] Yen, G.C.; Wei, Q.K. Myrosinase activity and total glucosinolate content of cruciferous vegetables, and some properties of cabbage myrosinase in Taiwan (1993), J. Sci. Food Agric., 61, 471-475.
[Iori 1996] Iori, R.; Rollin, P.; Streicher, H.; Thiem, J.; Palmieri, S. The myrosinase-glucosinolate interaction mechanism studied using some synthetic competitive inhibitors (1996), FEBS Lett., 385, 87-90.
[Lenman 1990] Lenman, M.; Roedin, J.; Josefsson, L.G.; Rask, L. Immunological characterization of rapeseed myrosinase (1990), Eur. J. Biochem., 194, 747-753.
[Burmeister 1997] Burmeister, W.P.; Cottaz, S.; Driguez, H.; Iori, R.; Palmieri, S.; Henrissat, B. The crystal structures of Sinapis alba myrosinase and a covalent glycosyl-enzyme intermediate provide insight into the substrate recognition and active-site machinery of an S-glycosidase (1997), Structure, 5, 663-675.
[Botti 1995] Botti, M.G.; Taylor, M.G.; Botting, N.P. Studies on the mechanism of myrosinase. Investigation of the effect of glycosyl acceptors on enzymatic activity (1995), J. Biol. Chem., 270, 20530-20535.
[El-Sayed 1994] El-Sayed, S.T.; Jwanny, E.W. Glycosidases of turnip leaf tissues (1994), Appl. Biochem. Biotechnol., 49, 11-22.
[Cottaz 1996] Cottaz, S.; Henrissat, B.; Driguez, H. Mechanism-based inhibition and stereochemistry of glucosinolate hydrolysis by myrosinase (1996), Biochemistry, 35, 15256-15259.
[Butrindr 2004] Butrindr, B.; Niamsup, H.; Shank, L.; Rakariyatham, N. Myrosinase overproducing mutants of Aspergillus sp. NR463 (2004), Ann. Microbiol., 54, 493-501.
[Meulenbeld 2001] Meulenbeld, G.H.; Hartmans, S. Thioglucosidase activity from Sphingobacterium sp. strain OTG1 (2001), Appl. Microbiol. Biotechnol., 56, 700-706.
[Pontoppidan 2001] Pontoppidan, B.; Ekbom, B.; Eriksson, S.; Meijer, J. Purification and characterization of myrosinase from the cabbage aphid (Brevicoryne brassicae), a brassica herbivore (2001), Eur. J. Biochem., 268, 1041-1048.
[van Eylen 2006] van Eylen, D.; Indrawat, I.; Hendrickx, M.; Van Loey, A. Temperature and pressure stability of mustard seed (Sinapis alba L.) myrosinase (2006), Food Chem., 97, 263-271.
[Jones 2001] Jones, A.M.; Bridges, M.; Bones, A.M.; Cole, R.; Rossiter, J.T. Purification and characterisation of a non-plant myrosinase from the cabbage aphid Brevicoryne brassicae (L.) (2001), Insect Biochem. Mol. Biol., 31, 1-5.
[Jones 2002] Jones, A.M.; Winge, P.; Bones, A.M.; Cole, R.; Rossiter, J.T. Characterization and evolution of a myrosinase from the cabbage aphid Brevicoryne brassicae (2002), Insect Biochem. Mol. Biol., 32, 275-284.
[Husebye 2005] Husebye, H.; Arzt, S.; Burmeister, W.P.; Haertel, F.V.; Brandt, A.; Rossiter, J.T.; Bones, A.M. Crystal structure at 1.1 Angstroms resolution of an insect myrosinase from Brevicoryne brassicae shows its close relationship to beta-glucosidases (2005), Insect Biochem. Mol. Biol., 35, 1311-1320.
[Finiguerra 2001] Finiguerra, M.G.; Iori, R.; Palmieri, S. Soluble and total myrosinase activity in defatted Crambe abyssinica meal (2001), J. Agric. Food Chem., 49, 840-845.
[Bernardi 2003] Bernardi, R.; Finiguerra, M.G.; Rossi, A.A.; Palmieri, S. Isolation and biochemical characterization of a basic myrosinase from ripe Crambe abyssinica seeds, highly specific for epi-progoitrin (2003), J. Agric. Food Chem., 51, 2737-2744.
[Li 2004] Li, X.; Kushad, M.M. Correlation of glucosinolate content to myrosinase activity in horseradish (Armoracia rusticana) (2004), J. Agric. Food Chem., 52, 6950-6955.
[Ludikhuyze 2000] Ludikhuyze, L.; Rodrigo, L.; Hendrickx, M. The activity of myrosinase from broccoli (Brassica oleracea L. cv. Italica): influence of intrinsic and extrinsic factors (2000), J. Food Prot., 63, 400-403.
[Bourderioux 2005] Bourderioux, A.; Lefoix, M.; Gueyrard, D.; Tatibouet, A.; Cottaz, S.; Arzt, S.; Burmeister, W.P.; Rollin, P. The glucosinolate-myrosinase system. New insights into enzyme-substrate interactions by use of simplified inhibitors (2005), Org. Biomol. Chem., 3, 1872-1879.
[Eriksson 2001] Eriksson, S.; Ek, B.; Xue, J.; Rask, L.; Meijer, J. Identification and characterization of soluble and insoluble myrosinase isoenzymes in different organs of Sinapis alba (2001), Physiol. Plant., 111, 353-364.
[Andreasson 2001] Andreasson, E.; Bolt Jorgensen, L.; Hoeglund, A.S.; Rask, L.; Meijer, J. Different myrosinase and idioblast distribution in Arabidopsis and Brassica napus (2001), Plant Physiol., 127, 1750-1763.
[Husebye 2002] Husebye, H.; Chadchawan, S.; Winge, P.; Thangstad, O.P.; Bones, A.M. Guard cell- and phloem idioblast-specific expression of thioglucoside glucohydrolase 1 (myrosinase) in Arabidopsis (2002), Plant Physiol., 128, 1180-1188.
[Hara 2001] Hara, M.; Eto, H.; Kuboi, T. Tissue printing for myrosinase activity in roots of turnip and Japanese radish and horseradish: a technique for localizing myrosinases (2001), Plant Sci., 160, 425-431.
[Haertel 2002] Haertel, F.V.; Brandt, A. Characterization of a Brassica napus myrosinase expressed and secreted by Pichia pastoris (2002), Protein Expr. Purif., 24, 221-226.
[Mueller 2006] Mueller, C.; Sieling, N. Effects of glucosinolate and myrosinase levels in Brassica juncea on a glucosinolate-sequestering herbivore - and vice versa (2006), Chemoecology, 16, 191-201.
[Burow 2006] Burow, M.; Markert, J.; Gershenzon, J.; Wittstock, U. Comparative biochemical characterization of nitrile-forming proteins from plants and insects that alter myrosinase-catalysed hydrolysis of glucosinolates (2006), FEBS J., 273, 2432-2446.
[Matusheski 2006] Matusheski, N.V.; Swarup, R.; Juvik, J.A.; Mithen, R.; Bennett, M.; Jeffery, E.H. Epithiospecifier protein from broccoli (Brassica oleracea L. ssp. italica) inhibits formation of the anticancer agent sulforaphane (2006), J. Agric. Food Chem., 54, 2069-2076.
[Kim 2006] Kim, H.J.; Chen, F.; Wang, X.; Choi, J.H. Effect of methyl jasmonate on phenolics, isothiocyanate, and metabolic enzymes in radish sprout (Raphanus sativus L.) (2006), J. Agric. Food Chem., 54, 7263-7269.
[Van Eylen 2007] Van Eylen, D.; Oey, I.; Hendrickx, M.; Van Loey, A. Kinetics of the stability of broccoli (Brassica oleracea Cv. Italica) myrosinase and isothiocyanates in broccoli juice during pressure/temperature treatments (2007), J. Agric. Food Chem., 55, 2163-2170.
[Bellostas 2007] Bellostas, N.; Petersen, I.L.; Sorensen, J.C.; Sorensen, H. A fast and gentle method for the isolation of myrosinase complexes from Brassicaceous seeds (2007), J. Biochem. Biophys. Methods, 70, 918-925.
[Bellostas 2006] Bellostas, N.; Sörensen, J.C.; Sörensen, H. Micellar electrokinetic capillary chromatography - synchronous monitoring of substrate and products in the myrosinase catalysed hydrolysis of glucosinolates (2006), J. Chromatogr. A, 1130, 246-252.
[Barth 2006] Barth, C.; Jander, G. Arabidopsis myrosinases TGG1 and TGG2 have redundant function in glucosinolate breakdown and insect defense (2006), Plant J., 46, 549-562.
[Li 2007] Li, X.; Wen, Z.; Bohnert, H.J.; Schuler, M.A.; Kushad, M.M. Myrosinase in horseradish (Armoracia rusticana) root: Isolation of a full-length cDNA and its heterologous expression in Spodoptera frugiperda insect cells (2007), Plant Sci., 172, 1095-1102.
[Cetinbas 2006] Cetinbas, N.; Macauley, M.S.; Stubbs, K.A.; Drapala, R.; Vocadlo, D.J. Identification of Asp174 and Asp175 as the Key Catalytic Residues of Human O-GlcNAcase by Functional Analysis of Site-Directed Mutants (2006), Biochemistry, 45, 3835-3844.
[Dennis 2006] Dennis, R.J.; Taylor, E.J.; Macauley, M.S.; Stubbs, K.A.; Turkenburg, J.P.; Hart, S.J.; Black, G.N.; Vocadlo, D.J.; Davies, G.J. Structure and mechanism of a bacterial beta -glucosaminidase having O-GlcNAcase activity (2006), Nat. Struct. Mol. Biol., 13, 365-371.
[Besle 2010] Besle, A.; Brazzolotto, X.; Tatibouet, A.; Cerniauskaite, D.; Gallienne, E.; Rollin, P.; Burmeister, W.P. A micromolar O-sulfated thiohydroximate inhibitor bound to plant myrosinase (2010), Acta Crystallogr. Sect. F, 66, 152-155.
[Zhu 2010] Zhu, N.; Soendergaard, M.; Jeffery, E.H.; Lai, R.H. The impact of loss of myrosinase on the bioactivity of broccoli products in F344 rats (2010), J. Agric. Food Chem., 58, 1558-1563.
[Kissen 2009] Kissen, R.; Bones, A.M. Nitrile-specifier proteins involved in glucosinolate hydrolysis in Arabidopsis thaliana (2009), J. Biol. Chem., 284, 12057-12070.
[Borgen 2010] Borgen, B.H.; Thangstad, O.P.; Ahuja, I.; Rossiter, J.T.; Bones, A.M. Removing the mustard oil bomb from seeds: transgenic ablation of myrosin cells in oilseed rape (Brassica napus) produces MINELESS seeds (2010), J. Exp. Bot., 61, 1683-1697.
[Pang 2009] Pang, Q.; Chen, S.; Li, L.; Yan, X. Characterization of glucosinolate--myrosinase system in developing salt cress Thellungiella halophila (2009), Physiol. Plant., 136, 1-9.
[Textor 2009] Textor, S.; Gershenzon, J. Herbivore induction of the glucosinolate-myrosinase defense system: major trends, biochemical bases and ecological significance (2009), Phytochem. Rev., 8, 149-170.
[Andersson 2009] Andersson, D.; Chakrabarty, R.; Bejai, S.; Zhang, J.; Rask, L.; Meijer, J. Myrosinases from root and leaves of Arabidopsis thaliana have different catalytic properties (2009), Phytochemistry, 70, 1345-1354.
[Islam 2009] Islam, M.M.; Tani, C.; Watanabe-Sugimoto, M.; Uraji, M.; Jahan, M.S.; Masuda, C.; Nakamura, Y.; Mori, I.C.; Murata, Y. Myrosinases, TGG1 and TGG2, redundantly function in ABA and MeJA signaling in Arabidopsis guard cells (2009), Plant Cell Physiol., 50, 1171-1175.
[Wang 2009] Wang, M.; Li, D.; Sun, X.; Zhu, Y.; Nong, H.; Zhang, J. Characterization of a root-specific ?-thioglucoside glucohydrolase gene in Carica papaya and its recombinant protein expressed in Pichia pastoris (2009), Plant Sci., 177, 716-723.
[Rahmanpour 2010] Rahmanpour, S.; Backhouse, D.; Nonhebel, H. Reaction of glucosinolate-myrosinase defence system in Brassica plants to pathogenicity factor of Sclerotinia sclerotiorum (2010), Eur. J. Plant Pathol., 128, 429-433.
[Yabar 2011] Yabar, E.; Pedreschi, R.; Chirinos, R.; Campos, D. Glucosinolate content and myrosinase activity evolution in three maca (Lepidium meyenii Walp.) ecotypes during preharvest, harvest and postharvest drying (2011), Food Chem., 127, 1576-1583.
[Yang 2011] Yang, Y.; Liao, X.; Hu, X.; Zhang, Y.; Chen, F.; Wu, J. The contribution of high pressure carbon dioxide in the inactivation kinetics and structural alteration of myrosinase (2011), Int. J. Food Sci. Technol., 46, 1545-1553.
[Kato 2011] Kato, M.; Imayoshi, Y.; Iwabuchi, H.; Shimomura, K. Kinetic changes in glucosinolate-derived volatiles by heat-treatment and myrosinase activity in Nakajimana (Brassica rapa L. cv. Nakajimana) (2011), J. Agric. Food Chem., 59, 11034-11039.
[Penas 2011] Penas, E.; Frias, J.; Martinez-Villaluenga, C.; Vidal-Valverde, C. Bioactive compounds, myrosinase activity, and antioxidant capacity of white cabbages grown in different locations of Spain (2011), J. Agric. Food Chem., 59, 3772-3779.
[Ahuja 2011] Ahuja, I.; Borgen, B.H.; Hansen, M.; Honne, B.I.; Mueller, C.; Rohloff, J.; Rossiter, J.T.; Bones, A.M. Oilseed rape seeds with ablated defence cells of the glucosinolate-myrosinase system. Production and characteristics of double haploid MINELESS plants of Brassica napus L. (2011), J. Exp. Bot., 62, 4975-4993.
[Nong 2010] Nong, H.; Zhang, J.M.; Li, D.Q.; Wang, M.; Sun, X.P.; Zhu, Y.J.; Meijer, J.; Wang, Q.H. Characterization of a novel beta-thioglucosidase CpTGG1 in Carica papaya and its substrate-dependent and ascorbic acid-independent O-beta-glucosidase activity (2010), J. Integr. Plant Biol., 52, 879-890.
[Baasanjav-Gerber 2011] Baasanjav-Gerber, C.; Monien, B.H.; Mewis, I.; Schreiner, M.; Barillari, J.; Iori, R.; Glatt, H. Identification of glucosinolate congeners able to form DNA adducts and to induce mutations upon activation by myrosinase (2011), Mol. Nutr. Food Res., 55, 783-792.
[Winde 2011] Winde, I.; Wittstock, U. Insect herbivore counteradaptations to the plant glucosinolate-myrosinase system (2011), Phytochemistry, 72, 1566-1575.
[Braschi 2011] Braschi, I.; Leoni, O.; Cinti, S.; Palmieri, S.; Gessa, C. Activity of myrosinase from Sinapis alba seeds immobilized into Ca-polygalacturonate as a simplified model of soil-root interface mucigel (2011), Plant Soil, 339, 209-218.
[Oliviero 2014] Oliviero, T.; Verkerk, R.; Van Boekel, M.A.; Dekker, M. Effect of water content and temperature on inactivation kinetics of myrosinase in broccoli (Brassica oleracea var. italica) (2014), Food Chem., 163, 197-201.
[Cordeiro 2014] Cordeiro, R.P.; Wu, C.; Holley, R.A. Contribution of endogenous plant myrosinase to the antimicrobial activity of deodorized mustard against Escherichia coli O157:H7 in fermented dry sausage (2014), Int. J. Food Microbiol., 189, 132-138.
[Mahn 2014] Mahn, A.; Angulo, A.; Cabanas, F. Purification and characterization of broccoli (Brassica oleracea var. italica) myrosinase (beta-thioglucosidase glucohydrolase) (2014), J. Agric. Food Chem., 62, 11666-11671.
[Dosz 2014] Dosz, E.B.; Ku, K.M.; Juvik, J.A.; Jeffery, E.H. Total myrosinase activity estimates in brassica vegetable produce (2014), J. Agric. Food Chem., 62, 8094-8100.
[Wade 2015a] Wade, K.L.; Ito, Y.; Ramarathnam, A.; Holtzclaw, W.D.; Fahey, J.W. Purification of active myrosinase from plants by aqueous two-phase counter-current chromatography (2015), Phytochem. Anal., 26, 47-53.
[Liebminger 2012] Liebminger, E.; Grass, J.; Jez, J.; Neumann, L.; Altmann, F.; Strasser, R. Myrosinases TGG1 and TGG2 from Arabidopsis thaliana contain exclusively oligomannosidic N-glycans (2012), Phytochemistry, 84, 24-30.
[Loebers 2014] Loebers, A.; Mueller-Uri, F.; Kreis, W. A young root-specific gene (ArMY2) from horseradish encoding a MYR II myrosinase with kinetic preference for the root-specific glucosinolate gluconasturtiin (2014), Phytochemistry, 99, 26-35.
[Zhou 2012] Zhou, C.; Tokuhisa, J.G.; Bevan, D.R.; Esen, A. Properties of beta-thioglucoside hydrolases (TGG1 and TGG2) from leaves of Arabidopsis thaliana (2012), Plant Sci., 191-192, 82-92.
[Lim 2015] Lim, S.; Lee, E.; Kim, J. Decreased sulforaphene concentration and reduced myrosinase activity of radish (Raphanus sativus L.) root during cold storage (2015), Postharvest Biol. Technol., 100, 219-225.
[Beran 2014] Beran, F.; Pauchet, Y.; Kunert, G.; Reichelt, M.; Wielsch, N.; Vogel, H.; Reinecke, A.; Svatos, A.; Mewis, I.; Schmid, D.; Ramasamy, S.; Ulrichs, C.; Hansson, B.S.; Gershenzon, J.; Heckel, D.G. Phyllotreta striolata flea beetles use host plant defense compounds to create their own glucosinolate-myrosinase system (2014), Proc. Natl. Acad. Sci. USA, 111, 7349-7354.
[Szuecs 2018] Szuecs, Z.; Plaszko, T.; Cziaky, Z.; Kiss-Szikszai, A.; Emri, T.; Bertoti, R.; Sinka, L.T.; Vasas, G.; Gonda, S. Endophytic fungi from the roots of horseradish (Armoracia rusticana) and their interactions with the defensive metabolites of the glucosinolate - myrosinase - isothiocyanate system (2018), BMC Plant Biol., 18, 85 .
[Bhat 2019] Bhat, R.; Vyas, D. Myrosinase insights on structural, catalytic, regulatory, and environmental interactions (2019), Crit. Rev. Biotechnol., 39, 508-523 .
[Okunade 2015] Okunade, O.A.; Ghawi, S.K.; Methven, L.; Niranjan, K. Thermal and pressure stability of myrosinase enzymes from black mustard (Brassica nigra L. W.D.J. Koch. var. nigra), brown mustard (Brassica juncea L. Czern. var. juncea) and yellow mustard (Sinapsis alba L. subsp. maire) seeds (2015), Food Chem., 187, 485-490 .
[Wang 2018] Wang, J.; Barba, F.J.; Soerensen, J.C.; Frandsen, H.B.; S?rensen, S.; Olsen, K.; Orlien, V. High pressure effects on myrosinase activity and glucosinolate preservation in seedlings of Brussels sprouts (2018), Food Chem., 245, 1212-1217 .
[Roman 2018] Roman, J.; Castillo, A.; Cottet, L.; Mahn, A. Kinetic and structural study of broccoli myrosinase and its interaction with different glucosinolates (2018), Food Chem., 254, 87-94 .
[Beran 2018] Beran, F.; Sporer, T.; Paetz, C.; Ahn, S.J.; Betzin, F.; Kunert, G.; Shekhov, A.; Vassao, D.G.; Bartram, S.; Lorenz, S.; Reichelt, M. One pathway is not enough the cabbage stem flea beetle Psylliodes chrysocephala uses multiple strategies to overcome the glucosinolate-myrosinase defense in its host plants (2018), Front. Plant Sci., 9, 1754 .
[Wang 2015] Wang, Z.; Yang, R.; Guo, L.; Fang, M.; Zhou, Y.; Gu, Z. Effects of abscisic acid on glucosinolate content, isothiocyanate formation and myrosinase activity in cabbage sprouts (2015), Int. J. Food Sci. Technol., 50, 1839-1846 .
[Campos 2019] Campos, D.; Aguilar-Galvez, A.; Garcixada-Rios, D.; Chirinos, R.; Limaymanta, E.; Pedreschi, R. Postharvest storage and cooking techniques affect the stability of glucosinolates and myrosinase activity of Andean mashua tubers (Tropaeolum tuberosum) (2019), Int. J. Food Sci. Technol., 54, 2387-2395 .
[Bhat 2015] Bhat, R.; Kaur, T.; Khajuria, M.; Vyas, R.; Vyas, D. Purification and characterization of a novel redox-regulated isoform of myrosinase (beta-thioglucoside glucohydrolase) from Lepidium latifolium L. (2015), J. Agric. Food Chem., 63, 10218-10226 .
[Wade 2015b] Wade, K.; Ito, Y.; Ramarathnam, A.; Holtzclaw, W.; Faheya, J. Purification of active myrosinase from plants by aqueous two-phase counter-current chromatography (2015), Phytochem. Anal., 26, 47-53 .
[Martinez-Ballesta 2015] Martinez-Ballesta, M.; Carvajal, M. Myrosinase in Brassicaceae the most important issue for glucosinolate turnover and food quality (2015), Phytochem. Rev., 14, 1045-1051 .
[Zhao 2015] Zhao, Y.; Wang, J.; Liu, Y.; Miao, H.; Cai, C.; Shao, Z.; Guo, R.; Sun, B.; Jia, C.; Zhang, L.; Gigolashvili, T.; Wang, Q. Classic myrosinase-dependent degradation of indole glucosinolate attenuates fumonisin B1-induced programmed cell death in Arabidopsis (2015), Plant J., 81, 920-933 .
[Nakano 2017] Nakano, R.T.; Pislewska-Bednarek, M.; Yamada, K.; Edger, P.P.; Miyahara, M.; Kondo, M.; Boettcher, C.; Mori, M.; Nishimura, M.; Schulze-Lefert, P.; Hara-Nishimura, I.; Bednarek, P. PYK10 myrosinase reveals a functional coordination between endoplasmic reticulum bodies and glucosinolates in Arabidopsis thaliana (2017), Plant J., 89, 204-220 .
[Fahey 2015] Fahey, J.W.; Holtzclaw, W.D.; Wehage, S.L.; Wade, K.L.; Stephenson, K.K.; Talalay, P. Sulforaphane bioavailability from glucoraphanin-rich broccoli control by active endogenous myrosinase (2015), PLoS ONE, 10, e0140963 .
[Ahuja 2016] Ahuja, I.; de Vos, R.C.; Rohloff, J.; Stoopen, G.M.; Halle, K.K.; Ahmad, S.J.; Hoang, L.; Hall, R.D.; Bones, A.M. Arabidopsis myrosinases link the glucosinolate-myrosinase system and the cuticle (2016), Sci. Rep., 6, 38990 .